Reaction class: C2b-C3b:*-*:C2c+C6a-C3b+C6a; C2c-C3b:O1a-*:C2b+C6a-C3b+C6a
KEGG reaction class RC01096 (atom-type changes at the reaction centre, the different atoms and the matched atoms)

[Substrate-product pairs]
* Acetylenedicarboxylate / 2-Hydroxyethylenedicarboxylate

[Reactions]
* 2-Hydroxyethylenedicarboxylate <=> Acetylenedicarboxylate + H2O (R04177)

[Pathways]
* Pyruvate metabolism (rn00620)
